Pathway figure: TG5 microbial fertilizer induces peanut antibacterial metabolic pathway
Paper: Study on the mechanism of peanut resistance to Fusarium oxysporum infection induced by Bacillus thuringiensis TG5. Hongbo Du, et al. Front Microbiol. 2023;14(NA). PMC11080293, F13

Caption: TG5 microbial fertilizer induces peanut antibacterial metabolic pathway. (A) Amino acid metabolism pathway; (B) Fatty acid biosynthesis pathway
